# Spirodiclofen
KEGG compound C18553

Properties
- Formula: C21H24Cl2O4
- Exact mass: 410.1052
- Mol weight: 411.31

Classification
- Pesticides > Pesticides > Insecticides > Acaricides

Cross-references
- CAS: 148477-71-8
- PubChem: 124489227
- ChEBI: 38639
